Candidate Homo sapiens genes, from OCR of the figure and alias matching: EGLN1, VHL, KEAP1, CUL3, NFE2L2, NUCLEOLIN, HIF1A, EPAS1, TXNRD1, ARNT, AMOTL2, TP53, HSF2, HSF1, DDIT4, ERN1, XBP1, ATG16L1, ATG10, HERPUD1, MANF, DNAJC3, SYVN1, ATG5, MAFK, ATG12, ATG101, ATG7, ELF2, EIF2AK1, EIF2AK3, ATG3, EIF2AK4, EIF2A, PPP1R15B, TAOK1, JUN, GCN1, ATF4, ASNS, CEBPG, ADM2, LONP1, SLC38A2, ATM, CHEK2, CDKN1A, TP53BP1, PPM1G, PPM1D, MDM2, MDM4

Caption: Example of signaling relationships extracted from the global stress response network. Discussion of each highlighted pathway is present in either the main text or SI Appendix, Supplemental Discussion. (A) Examples of upstream regulators and downstream targets of specialized stress response pathways. OH, hydroxyl; Ub, ubiquitin. (B) Examples of crosstalk factors located in the center of the network, which have known roles in the integration of specialized stress responses. CoCl2, cobalt chloride; L2FC, Log2 fold change; UPR, unfolded protein response.
Paper: C16orf72/HAPSTR1 is a molecular rheostat in an integrated network of stress response pathways. David R. Amici, et al. Proc Natl Acad Sci U S A. 2022 Jul 5;119(27):e2111262119. PMC9271168, F2
Pathway figure: C16orf72/HAPSTR1 is a molecular rheostat in an integrated network of stress response pathways
